MNXR204942: reaction in the MetaNetX namespace

Reaction: N-acetyl-D-glucosamine + N-Acetyl-alpha-D-galactosaminyl-polypeptide = Core 3 + H2O
Not balanced or not checked.
Compounds:
- N-acetyl-D-glucosamine (MNXM1105935; chebi:506227), C8H15NO6, charge 0, SMILES CC(=O)N[C@H]1C(O)O[C@H](CO)[C@@H](O)[C@@H]1O
- N-Acetyl-alpha-D-galactosaminyl-polypeptide (MNXM7559; keggC:C04387), C8H14NO6*, charge 0, SMILES [*]O[C@H]1O[C@H](CO)[C@H](O)[C@H](O)[C@H]1NC(C)=O
- Core 3 (MNXM1563935; vmhM:core3), C16H27N2O10*, charge 0, SMILES [*]C1O[C@H](CO)[C@H](O)[C@H](O[C@@H]2O[C@H](CO)[C@@H](O)[C@H](O)[C@H]2NC(C)=O)[C@H]1NC(C)=O
- H2O (WATER; mnx:WATER), H2O, charge 0, SMILES [H]O[H]

The same reaction in each source database:
- VMH GLCNACASE_OGLYCAN6e: Water + Core 3 => N-acetyl-D-glucosamine + Tn antigen
- VMH GLCNACASE_OGLYCAN6epp: Water + Core 3 => N-acetyl-D-glucosamine + Tn antigen
